Rose Bengal
Rattus norvegicus, Comparative Toxicogenomics Database, MeSH D012395

Rose Bengal results in decreased activity of protein:
- Cyp19a1 (PMID 18310892)

Interactions in context:
- GSTA3 protein results in decreased susceptibility to Rose Bengal (PMID 1740415)
